MNXR206277: reaction in the MetaNetX namespace

Reaction: Lysopc A C28:0 (MNXM1560716) + R total 2 position (MNXM1563867) = Phosphatidylcholine (MNXM1564056) + H2O (WATER)
Not balanced or not checked.
Compounds:
- Lysopc A C28:0 (MNXM1560716; vmhM:pcholn28_hs), C36H75NO7P, charge 1, SMILES CCCCCCCCCCCCCCCCCCCCCCCCCCCC(=O)OC[C@H](O)COP(=O)(O)OCC[N+](C)(C)C
- R total 2 position (MNXM1563867; vmhM:Rtotal2), CO2*, charge -1, SMILES [*]C(=O)[O-]
- Phosphatidylcholine (MNXM1564056; vmhM:pchol_hs), C10H18NO8P*2, charge 0, SMILES [*]C(=O)OCC(COP(=O)([O-])OCC[N+](C)(C)C)OC([*])=O
- H2O (WATER; mnx:WATER), H2O, charge 0, SMILES [H]O[H]

The same reaction in each source database:
- VMH PCHOLN28_HSPLA2: Water + Phosphatidylcholine => h + R total 2 position + Lysopc A C28:0
